SCFD1: pathway-derived functional interactions
Reactome functional interaction network. Organism: Homo sapiens.

- SCFD1 is functionally linked, without direction, to [same complex, shared input] GOSR2, NAPA, NSF, SEC22B, STX5.
- SCFD1 is functionally linked, without direction, to [same complex] BET1.
- SCFD1 is functionally linked, without direction, to [shared input] AREG, CD59, CNIH1, CNIH2, CNIH3, COL7A1, CTSC, CTSZ, F5, F8, FOLR1, GOLGA2, GORASP1, GRIA1, LMAN1, MCFD2, SEC23A, SEC24C, SEC24D, SERPINA1, TGFA, TMED10, TMED2, USO1.